A KEGG ortholog group

Pathways:
Quorum sensing (map02024)

Name of this ortholog: flavin reductase
KEGG ortholog K20256
Symbol: luxG
EC: 1.-.-.-

Cross-references:
COG: COG0543

References:
Lee CY et al. The lux genes of the luminous bacterial symbiont, Photobacterium leiognathi, of the ponyfish. Nucleotide sequence, difference in gene organization, and high expression in mutant Escherichia coli. Eur J Biochem 201:161-7 (1991) PMID:1915359
